Equation: (2E,6E)-farnesyl diphosphate = bicyclogermacrene + diphosphate
Participants:
- (2E,6E)-farnesyl diphosphate [2-trans,6-trans-farnesyl diphosphate(3−)]: CHEBI:175763; formula C15H25O7P2, charge -3; SMILES CC(C)=CCC/C(C)=C/CC/C(C)=C/COP(=O)([O-])OP(=O)([O-])[O-]
- bicyclogermacrene: CHEBI:63709; formula C15H24, charge 0; SMILES C/C1=C\[C@H]2[C@@H](CC/C(C)=C/CC1)C2(C)C
- diphosphate [diphosphate(3−)]: CHEBI:33019; formula HO7P2, charge -3; SMILES O=P([O-])([O-])OP(=O)([O-])O
Reaction SMILES (left to right): CC(C)=CCC/C(C)=C/CC/C(C)=C/COP(=O)([O-])OP(=O)([O-])[O-]>>C/C1=C\[C@H]2[C@@H](CC/C(C)=C/CC1)C2(C)C.O=P([O-])([O-])OP(=O)([O-])O
Status: approved, chemically balanced.

Enzymes curated in Swiss-Prot (5 proteins, 5 organisms):
- Lavandula angustifolia (Lavender): GERDS (U3LVL5; physiological direction left-to-right; experimental; PMID:24078339)
- Origanum vulgare (Wild marjoram): TPS4 (E2E2N7; physiological direction left-to-right; experimental; PMID:20419468)
- Penicillium expansum (Blue mold rot fungus): TS4 (A0A0A2JP58; physiological direction left-to-right; experimental; PMID:35506591)
- Phyla dulcis (Aztec sweet herb) (Lippia dulcis): (J7LMP2; experimental; PMID:22867794)
- Postia placenta (strain ATCC 44394 / Madison 698-R) (Brown rot fungus) (Poria monticola): PpSTS-06 (A0A348B782; physiological direction left-to-right; experimental; PMID:30105900)

Literature: PMID:20419468, PMID:22867794

Enzyme classification: EC 4.2.3.100, bicyclogermacrene synthase
Cross-references: MetaCyc RXN-12836; KEGG R09900
Rhea entry RHEA:31999.
